Possible Homo sapiens genes, matched automatically to the figure's text: CCL18, S100A8, TAM

Caption: The effects of TAMs on tumor progression. The protumor functions of TAMs include cancer initiation and promotion (blue), immune suppression (green), metastasis, establishment of a premalignant niche (orange), and promotion of angiogenesis (purple). (1) TAMs can produce cytokines such as IL-6/IL-17/IL-23 or mitogens to induce the initiation and progression of cancer via the NF-κB or STAT3 signaling pathway in tumor cells. (2) Suppression of CTL proliferation by TAMs is at least partly dependent on metabolism of l-arginine via iNOS or arginase I, which results in ROS production. TAMs inhibit CTL responses via PD1/PD-L1 signaling pathway. TAM-derived PGE2 and IL-10 promote the induction of Tregs, and TAM-derived CCL17/18/22 recruit Tregs, which results in CTL suppression. (3) Neoplastic cell invasion of ectopic tissue can be promoted through protease-dependent ECM remodeling that may directly affect neoplastic migration or the premalignant niche. TAM-derived CCL18 promotes tumor metastasis by triggering integrin clustering and enhancing their adherence to extracellular matrix (EM) in tumor cells. TAM-derived TGF-β plays important roles in initiation and progression of the EMT. TAMs-derived TNF-α, VEGF, and TGF-β can transport through the bloodstream to destination organs, where they induce macrophages to produce S100A8, which further recruits tumor cells to these organs and promotes the formation of metastatic foci. (4) Hypoxia induces HIF-1α expression in TAMs and further regulates the transcription of many genes associated with angiogenesis. Subsets of Tie2+ TAMs can interact with mural cells/pericytes to regulate vascular structure
Paper: Tumor-associated macrophages: from basic research to clinical application. Li Yang, et al. J Hematol Oncol. 2017;10:58. PMC5329931, F2
Pathway figure: Effects of TAMs on tumor progression
